Pathway figure: Integrative Proteomic and Phosphoproteomic Analyses of Hypoxia-Treated Pulmonary Artery Smooth Muscle Cells
Paper: Integrative Proteomic and Phosphoproteomic Analyses of Hypoxia-Treated Pulmonary Artery Smooth Muscle Cells. Ang Luo, et al. Proteomes. 2022 Sep;10(3):23. PMC9326561, F4
Automatic matches of the figure's words to Homo sapiens gene names (unchecked): PEA15, CKB, BASP1, CALM3, ENO2, HK2, ENG, SLC1A5, ANGPTL4, GNPTG, TCEAL4, ME1, COL4A2, PC, CXCL1, RCN1, SLC2A1, MYL9, PPP3R1, PCCB, TGFB2, ACOT13, TPM1, COL12A1, COL1A1, PPP6C, TPM4, COL1A2, PPP4R2, COL3A1, TBL2, CA12, COL5A2, PDPK1, SPARC, DCTN4, GALNT2, NUCB1, SMAD2, FTH1, PBDC1, C1QBP, MICALL2, PTGFRN, HMGN1, PTMS, TXN2, ACO1, TFRC, ATP6AP1, SERPING1, RBM27, UQCRH, SOD2, PSAP, SH3BGRL, MRPS18A, MRPL50, MRPL53, TSPAN4, TMSB10, LMAN2, BET1, GRSF1, MRPS22, TMED10, ERH, NACA, HNRNPA2B1, ZNF326, PPM1F, PSMD3, COG4, PPWD1, RPL12, SLIRP, YBX1, CHD4, SNW1, SUPT16H, ZFR, NUFIP2, CAPRIN1, LYAR, LARP4B, ARHGAP1, NAT10, APRT, CTPS2, SYAP1, DDX23, NOLC1, DKC1, CLTA, CLTB, EHD2, SNF8, PWP1, IRF2BP2

Caption: Protein-protein interaction (PPI) network analysis. (A) PPI network for all the significantly changed proteins in proteome analysis. The color of each node is assigned according to the log2 transformed fold change of the protein abundances of hypoxia to normoxia-treated samples. (B–D) PPI network for upregulated proteins enriched in carbon metabolism (B), response to oxygen levels (C), regulation of TGF-β receptor signaling pathway (D).
